Target: nucleotide binding oligomerization domain containing 2
Class: catalytic receptor
Family: NOD-like receptor family
Genes: human NOD2; mouse Nod2; rat Nod2

Ligands:
1. muramyl dipeptide (agonist, non-selective; human)
2. ML130 (inhibitor, inhibition; pIC50 4.7; human; PMID 22003428)